MNXR207266: reaction in the MetaNetX namespace

Reaction: hydrogencarbonate (MNXM1094693) [side 1] + 2,4-dinitrophenyl-S-glutathione (MNXM1101886) [side 1] + leukotriene F4 (MNXM738698) [side 2] = hydrogencarbonate (MNXM1094693) [side 2] + 2,4-dinitrophenyl-S-glutathione (MNXM1101886) [side 2] + leukotriene F4 (MNXM738698) [side 1]
Mass and charge balanced. Transport between compartments.
Compounds:
- hydrogencarbonate (MNXM1094693; chebi:17544), CHO3, charge -1, SMILES [H]OC(=O)[O-]
- 2,4-dinitrophenyl-S-glutathione (MNXM1101886; chebi:133977), C16H18N5O10S, charge -1, SMILES [NH3+][C@@H](CCC(=O)N[C@@H](CSC1=C([N+](=O)[O-])C=C([N+](=O)[O-])C=C1)C(=O)NCC(=O)[O-])C(=O)[O-]
- leukotriene F4 (MNXM738698; chebi:133618), C28H42N2O8S, charge -2, SMILES CCCCC/C=C\C/C=C\C=C\C=C\[C@@H](SC[C@H](NC(=O)CC[C@H]([NH3+])C(=O)[O-])C(=O)[O-])[C@@H](O)CCCC(=O)[O-]

The same reaction in each source database:
- VMH r2252: Bicarbonate [cytosol] + leukotriene F4 [extracellular] + 1-(S-Glutathionyl)-2,4-Dinitrobenzene [cytosol] => Bicarbonate [extracellular] + leukotriene F4 [cytosol] + 1-(S-Glutathionyl)-2,4-Dinitrobenzene [extracellular]
